The Mercuric Ion Pore (Mer) Superfamily (TC 1.A.72)
===================================================

Transporter Classification Database family. Class 1: Channels/Pores; subclass 1.A: α-Type Channels. Superfamily: Mercuric Ion Pore (Mer) Superfamily. 15 transport systems.

Subfamily 1.A.72.1: The MerF Mercuric Ion (Hg²⁺) Uptake (MerF) Family

1.A.72.1.1  The MerF mercuric ion uptake transporter of 81 aas and 2 TMSs. The NMR structure of the helix-loop-helix core domain of MerF has been determined with a backbone RMSD of 0.58 Å (Howell et al. 2005). Moreover, the fold of this polypeptide demonstrates that the two vicinal pairs of cysteine residues, shown to be involved in the transport of Hg++ across the membrane, are exposed to the cytoplasm. This finding differs from earlier structural and mechanistic models that were based primarily on the somewhat atypical hydropathy plot for MerF and related transport proteins (Howell et al. 2005). The apo state positions one of the cysteine pairs closer to the periplasmic side of the membrane, while in the bound state, the same pair approaches the cytoplasmic side (Hwang et al. 2019). This is consistent with the functional requirement of accepting Hg2+ from the periplasmic space, sequestering it on acceptance, and transferring it to the cytoplasm. Conformational changes in the TMSs facilitate the functional interaction of the two cysteine pairs. Free-energy calculations provide a barrier of 16 kcal/mol for the association of the periplasmic Hg2+-bound protein, MerP, with MerF, and 7 kcal/mol for the subsequent association of MerF's two cysteine pairs (Hwang et al. 2019).
Example: MerF of plasmid pMER327/419 of Pseudomonas aeruginosa [Bacteria]
Substrates: mercury(2+)
Protein: Q56446 - MerF aka MERT - Pseudomonas fluorescens, OS Xanthomonas sp., OS Comamonas testosteroni (Pseudomonas testosteroni), OS Citrobacter freundii, and OS Escherichia coli - 2 TMS - Mitochondrion inner membrane / Multi-pass membrane protein
Structures: 1WAZ, 2H3O, 2LJ2, 2M67, 2MOZ
PMIDs: 12604550, 8594337, 15794657, 16967977
Pfam: PF11431

1.A.72.1.2  Heavy metal transporter
Example: HM transporter of Arcobacter butzleri (A8EUY8) [Bacteria]
Protein: A8EUY8 - Heavy-metal transport protein - Arcobacter butzleri (strain RM4018) - 3 TMS
PMIDs: 18159241
Pfam: PF02411

1.A.72.1.3  MerT (97aas)/MerP (93aas) (in a single operon with a transglutaminase (COG1305)).
Example: MerTP of Haemophilus influenzae MerT (Q57347) MerP (P71365) [γ-Proteobacteria]
Substrates: mercury(2+)
Proteins: HI_1049 (Q57347) - Uncharacterized protein HI_1049 - Haemophilus influenzae (strain ATCC 51907 / DSM 11121 / KW20 / Rd) - 3 TMS; HI_1050 (P71365) - Uncharacterized protein HI_1050 - Haemophilus influenzae (strain ATCC 51907 / DSM 11121 / KW20 / Rd)
PMIDs: 7542800
Pfam: PF00403

Subfamily 1.A.72.2: The MerH Mercuric Ion (Hg²⁺) Permease (MerH) Family

1.A.72.2.1  Hg2+ transporter, MerH (171aas; 4 TMSs) (transports mercuric ions via a pair of essential cysteine residues, but only when coexpressed with the mercuric reductase) (Schué et al., 2009).
Example: MerH of Mycobacterium marinum (B2I419) [Actinobacteria]
Substrates: mercury(2+)
Protein: B2I419 - Mercuric ion transport protein, MerH - Mycobacterium marinum (strain ATCC BAA-535 / M) - 4 TMS - Early endosome membrane / Multi-pass membrane protein
PMIDs: 18403782

1.A.72.2.2  MerC homologue (129aas; 4 TMSs)
Example: MerC homologue of Gemmatimonas aurantiaca
Protein: C1ADI0 - Hypothetical membrane protein - Gemmatimonas aurantiaca (strain T-27 / DSM 14586 / JCM 11422 / NBRC 100505) - 4 TMS

Subfamily 1.A.72.3: The MerTP Mercuric Ion (Hg²⁺) Permease (MerTP) Family

1.A.72.3.1  MerT/P
Example: MerT/P of Ralstonia eutropha (Q6UP69) [Bacteria]
Substrates: mercury(2+)
Proteins: Q6UP69 - Mercuric transport protein MerT -   - 3 TMS - Cell inner membrane / Multi-pass membrane protein; Q6UP70 - MerP Periplasmic mercury ion binding protein - Ralstonia eutropha (Alcaligenes eutrophus) - Cell inner membrane / Multi-pass membrane protein
PMIDs: 15186344
Pfam: PF02411, PF00403

1.A.72.3.2  Putative MerT-MerP fusion protein of 200 aas (3 TMSs)
Example: MerT-MerP of Chryseobacterium gleum (C0YI47) [Bacteroidetes]
Substrates: mercury(2+)
Protein: C0YI47 - Probable mercuric transport protein - Chryseobacterium gleum ATCC 35910 - 3 TMS
Pfam: PF00403, PF02411

1.A.72.3.3  Putative MerT-MerP fusion protein of 199 aas (3-4 TMSs)
Example: MerT-MerP of Methylacidiphilum infernorum (B3DYY6) [Verrucomicrobia]
Substrates: mercury(2+)
Protein: B3DYY6 - Lead, cadmium, zinc and mercury transporting ATPase - Methylacidiphilum infernorum (isolate V4) - 4 TMS
PMIDs: 18593465
Pfam: PF00403

1.A.72.3.4  Putative MerT-MerP fusion protein of 196 aas (3 TMSs)
Example: MerT-MerP of Spirosoma linguale (D2QV66) [Bacteroidetes]
Substrates: mercury(2+)
Protein: D2QV66 - Heavy metal transport/detoxification protein - Spirosoma linguale (strain ATCC 33905 / DSM 74 / LMG 10896) - 3 TMS
Pfam: PF00403, PF02411

1.A.72.3.5  Mercuric ion uptake system, MerT-P/MerP
Example: MerT-P/MerP of Tenacibaculum discolor MerT-P (204aas; H6WCN3) MerP (113aas; H6WCN4) [Bacteria]
Substrates: mercury(2+)
Proteins: H6WCN3 - MerT-P - Tenacibaculum discolor - 3 TMS; H6WCN4 - MerP - Tenacibaculum discolor

1.A.72.3.6  Mercury transporter, MerT, of 129 aas and 3 TMSs.
Example: 1.a.72.4 The MerC Mercuric Ion (Hg²⁺) Permease (MerC) Family [MerT of Histidinibacterium lentulum]
Substrates: mercury(2+)
Protein: ROT94414.1 - mercury transporter MerT - Histidinibacterium lentulum - 3 TMS

1.A.72.4.1  MerC
Example: MerC of the IncJ plasmid pMERPH of Shewanella putrefaciens [Bacteria]
Substrates: mercury(2+)
Protein: Q54464 - MerC - Shewanella putrefaciens (Pseudomonas putrefaciens) - 4 TMS - Mitochondrion outer membrane

1.A.72.4.2  Mercuric transport channel protein, MerC, of 144 aas and 4 TMSs. Cys-23 and Cys-26 of the protein were involved in Hg2+-recognition/uptake, but Cys-132 and Cys-137 were not (Sasaki et al. 2005). E. coli cells producing MerC were hypersensitive to CdCl2. In this case, mutation of His72 rendered the host cells less CdCl2 sensitive, whereas none of the Cys residues affected it. E. coli cells expressing a merC-deletion mutant, in which the coding-sequence of the carboxy-terminal cytoplasmic region was removed, retained Hg2+ hypersensitivity and showed about 55% HgCl2 uptake ability compared to that of the one expressing the intact merC, indicating that this region is not essential for Hg2+ uptake. Coexpression of the A. ferrooxidans gene encoding mercuric reductase (merA) and the merC deletion mutation conferred HgCl2 tolerance to E. coli host cells. Under this condition, the merC deletion gene product was exclusively present as a monomer (Sasaki et al. 2005).
Example: 1.a.72.5 The MerE Mercuric Ion (Hg²⁺) Permease (MerE) Family [MerC of Acidithiobacillus ferrooxidans (Thiobacillus ferrooxidans)]
Substrates: mercury(2+)
Protein: merC (P22905) - Mercuric transport protein MerC - Acidithiobacillus ferrooxidans (Thiobacillus ferrooxidans) - 4 TMS - Cell inner membrane / Multi-pass membrane protein

1.A.72.5.1  The Mercuric ion (Hg2+) uptake transporter, MerE (78aas; 2 TMSs).
Example: MerE of transposon Tn21 of E. coli (Q57069) [Bacteria]
Substrates: mercury(2+)
Protein: Q57069 - MerE - Escherichia coli - 2 TMS - Early endosome membrane / Multi-pass membrane protein
PMIDs: 12604550, 19949054, 19995930, 16820486, 16436750, 10477306, 14553919
Pfam: PF05052

1.A.72.5.2  MerE mercury resistance protein of 89 aas and 2 TMSs. It has been purified and characterized, and has proven useful for bioremediation (Amin et al. 2019).
Example: MerE of Bacillus cereus
Substrates: mercury(2+)
Protein: Q7DHE6 - MerE protein - Bacillus cereus - 2 TMS